Pathway: ubiquinone biosynthesis
Organism: Shigella sonnei (strain Ss046)

Class: Cofactor biosynthesis

Member: 4-hydroxybenzoate octaprenyltransferase, gene ubiA (SSON_4220), UniProt Q3YUU4, EC 2.5.1.39
  all-trans-octaprenyl diphosphate + 4-hydroxybenzoate = 4-hydroxy-3-(all-trans-octaprenyl)benzoate + diphosphate [RHEA:27782]
  Cofactors: Mg(2+)
  Location: Cell inner membrane; Multi-pass membrane protein
  Evidence for the pathway: by sequence model
Member: Chorismate pyruvate-lyase, gene ubiC (SSON_4219), UniProt Q3YUU5, EC 4.1.3.40
  chorismate = 4-hydroxybenzoate + pyruvate [RHEA:16505]
  Location: Cytoplasm
  Evidence for the pathway: by sequence model
Member: 3-octaprenyl-4-hydroxybenzoate carboxy-lyase, gene ubiD (SSON_4016), UniProt Q3YVC4, EC 4.1.1.98
  a 4-hydroxy-3-(all-trans-polyprenyl)benzoate + H(+) = a 2-(all-trans-polyprenyl)phenol + CO2 [RHEA:41680]
  Cofactors: prenylated FMN, Mn(2+)
  Location: Cell membrane; Peripheral membrane protein
  Function: Catalyzes the decarboxylation of 3-octaprenyl-4-hydroxy benzoate to 2-octaprenylphenol, an intermediate step in ubiquinone biosynthesis.
  Evidence for the pathway: by sequence model
Member: Ubiquinone/menaquinone biosynthesis C-methyltransferase UbiE, gene ubiE (SSON_4008), UniProt Q3YVD2, EC 2.1.1.163, 2.1.1.201
  a 2-demethylmenaquinol + S-adenosyl-L-methionine = a menaquinol + S-adenosyl-L-homocysteine + H(+) [RHEA:42640]
  a 2-methoxy-6-(all-trans-polyprenyl)benzene-1,4-diol + S-adenosyl-L-methionine = a 5-methoxy-2-methyl-3-(all-trans-polyprenyl)benzene-1,4-diol + S-adenosyl-L-homocysteine + H(+) [RHEA:28286]
  Function: Methyltransferase required for the conversion of demethylmenaquinol (DMKH2) to menaquinol (MKH2) and the conversion of 2-polyprenyl-6-methoxy-1,4-benzoquinol (DDMQH2) to 2-polyprenyl-3-methyl-6-methoxy-1,4-benzoquinol (DMQH2).
  Evidence for the pathway: by sequence model
Member: Ubiquinone biosynthesis O-methyltransferase, gene ubiG (SSON_2290), UniProt Q3YZX6, EC 2.1.1.222, 2.1.1.64
  a 3-demethylubiquinol + S-adenosyl-L-methionine = a ubiquinol + S-adenosyl-L-homocysteine + H(+) [RHEA:44380]
  a 3-(all-trans-polyprenyl)benzene-1,2-diol + S-adenosyl-L-methionine = a 2-methoxy-6-(all-trans-polyprenyl)phenol + S-adenosyl-L-homocysteine + H(+) [RHEA:31411]
  Function: O-methyltransferase that catalyzes the 2 O-methylation steps in the ubiquinone biosynthetic pathway.
  Evidence for the pathway: by sequence model
Regulator: Probable protein kinase UbiB, gene ubiB (SSON_4010), UniProt Q3YVD0, EC 2.7.-.-
  Location: Cell inner membrane; Multi-pass membrane protein
  Function: Is probably a protein kinase regulator of UbiI activity which is involved in aerobic coenzyme Q (ubiquinone) biosynthesis.
